Salmonella enterica serotype O:6,7 O antigen biosynthesis (MetaCyc pathway; reactions matched in BKMS-react)

1. UDP-N-acetyl-alpha-D-glucosamine + ditrans,octacis-undecaprenyl phosphate = UMP + N-acetyl-alpha-D-glucosaminyl-diphospho-ditrans,octacis-undecaprenol
   enzyme: UDP-N-acetylglucosamine-undecaprenyl-phosphate N-acetylglucosaminephosphotransferase (EC 2.7.8.33) [Escherichia coli K-12 wecA; Bacillus subtilis subsp. subtilis str. 168 tagO]
   note: natural substrates
   ids: KEGG R08856; MetaCyc GLCNACPTRANS-RXN; BRENDA BR49478
2. GDP-alpha-D-mannose + alpha-D-Man-(1rarr2)-alpha-D-Man-(1rarr2)-beta-D-Man-(1rarr3)-GlcNAc-PP-undecaprenol = GDP + beta-D-Man-(1rarr2)-alpha-D-Man-(1rarr2)-alpha-D-Man-(1rarr2)-beta-D-Man-(1rarr3)-GlcNAc-PP-undecaprenol + H+
   enzyme:  (EC 2.4.1)
   note: natural substrates
   ids: MetaCyc RXN-21865
3. GDP-alpha-D-mannose + alpha-D-Man-(1rarr2)-beta-D-Man-(1rarr3)-GlcNAc-PP-undecaprenol = GDP + alpha-D-Man-(1rarr2)-alpha-D-Man-(1rarr2)-beta-D-Man-(1rarr3)-GlcNAc-PP-undecaprenol + H+
   enzyme:  (EC 2.4.1)
   note: natural substrates
   ids: MetaCyc RXN-21866
4. GDP-alpha-D-mannose + beta-D-Man-(1rarr3)-GlcNAc-PP-Und = GDP + alpha-D-Man-(1rarr2)-beta-D-Man-(1rarr3)-GlcNAc-PP-undecaprenol + H+
   enzyme:  (EC 2.4.1)
   note: natural substrates
   ids: MetaCyc RXN-21867
5. GDP-alpha-D-mannose + alpha-D-GlcNAc-PP-Und = beta-D-Man-(1rarr3)-GlcNAc-PP-Und + GDP + H+
   enzyme:  (EC 2.4.1)
   note: natural substrates
   ids: MetaCyc RXN-21868
6. beta-D-Man-(1rarr2)-alpha-D-Man-(1rarr2)-alpha-D-Man-(1rarr2)-beta-D-Man-(1rarr3)-GlcNAc-PP-undecaprenol = Salmonella enterica serotype O:6,7 O antigen + di-trans,octa-cis-undecaprenyl diphosphate + H+
   enzyme:  (EC 2.4.99)
   note: natural substrates, protein
   ids: MetaCyc RXN-22069
7. beta-D-Man-(1rarr2)-alpha-D-Man-(1rarr2)-alpha-D-Man-(1rarr2)-beta-D-Man-(1rarr3)-GlcNAc-PP-undecaprenol + H+ = beta-D-Man-(1rarr2)-alpha-D-Man-(1rarr2)-alpha-D-Man-(1rarr2)-beta-D-Man-(1rarr3)-GlcNAc-PP-undecaprenol + H+
   enzyme: no enzyme assigned
   note: natural substrates
   ids: MetaCyc TRANS-RXN-441
Gene names in square brackets are Swiss-Prot proteins with that EC number.